FES proto-oncogene, tyrosine kinase
Class: enzyme
Family: Fer family
Genes: human FES; mouse Fes; rat Fes

Ligands:
Approved drug: lorlatinib (inhibitor, inhibition; pIC50 8.2; human; PMID 24819116)
compound 25b [PMID: 22564207] (inhibitor, inhibition; pIC50 7.0; human; PMID 22564207)
compound 8e [PMID: 24432909] (inhibitor, inhibition; pIC50 8.3; human; PMID 24432909)